Riboflavin biosynthesis in Caulobacter vibrioides (strain ATCC 19089 / CIP 103742 / CB 15) (Caulobacter crescentus)

Class: Cofactor biosynthesis

Sub-pathway: riboflavin from 2-hydroxy-3-oxobutyl phosphate and 5-amino-6-(D-ribitylamino)uracil
Step 1 of 2: 6,7-dimethyl-8-ribityllumazine synthase 1, gene ribH1 (CC_0888), UniProt Q9A9S4, EC 2.5.1.78
  (2S)-2-hydroxy-3-oxobutyl phosphate + 5-amino-6-(D-ribitylamino)uracil = 6,7-dimethyl-8-(1-D-ribityl)lumazine + phosphate + 2 H2O + H(+) [RHEA:26152]
  Function: Catalyzes the formation of 6,7-dimethyl-8-ribityllumazine by condensation of 5-amino-6-(D-ribitylamino)uracil with 3,4-dihydroxy-2-butanone 4-phosphate. This is the penultimate step in the biosynthesis of riboflavin.
  Evidence for the pathway: by sequence model
Step 1 of 2: 6,7-dimethyl-8-ribityllumazine synthase 2, gene ribH2 (CC_1359), UniProt Q9A8J4, EC 2.5.1.78
  (2S)-2-hydroxy-3-oxobutyl phosphate + 5-amino-6-(D-ribitylamino)uracil = 6,7-dimethyl-8-(1-D-ribityl)lumazine + phosphate + 2 H2O + H(+) [RHEA:26152]
  Function: Catalyzes the formation of 6,7-dimethyl-8-ribityllumazine by condensation of 5-amino-6-(D-ribitylamino)uracil with 3,4-dihydroxy-2-butanone 4-phosphate. This is the penultimate step in the biosynthesis of riboflavin.
  Evidence for the pathway: by sequence model
